MNXR174464: Cpro-2

Reaction: viral precursor polyprotein + H2O = viral precursor polyprotein fragments
Not balanced or not checked.
Compounds:
- viral precursor polyprotein (MNXM22433; metacycM:viral-precursor-polyprotein)
- H2O (WATER; mnx:WATER), H2O, charge 0, SMILES [H]O[H]
- viral precursor polyprotein fragments (MNXM22434; metacycM:viral-precursor-polyprotein-fragments)
EC numbers: 3.4.21.98 (hepacivirin)

The same reaction in each source database:
- ModelSEED rxn18119 (Cpro-2; 3.4.21.98-RXN.c; NS3-4A serine proteinase complex; hepacivirin; hepatitis C virus NS3 serine proteinase): H2O + viral-precursor-polyprotein = viral-precursor-polyprotein-fragments
